A KEGG ortholog group

Name of this ortholog: formate-dependent nitrite reductase complex subunit NrfF
KEGG ortholog K04017
Symbol: nrfF

## Genes in model organisms
- Escherichia coli K-12 MG1655: nrfF
